MNXR115144: fucosylgalactoside 3-alpha-galactosyltransferase

Reaction: UDP + a B antigen = UDP-alpha-D-galactose + an alpha-L-fucosyl-(1->2)-beta-D-galactosyl derivative
Not balanced or not checked.
Compounds:
- UDP (MNXM1102128; chebi:58223), C9H11N2O12P2, charge -3, SMILES O=C1C=CN([C@@H]2O[C@H](COP(=O)([O-])OP(=O)([O-])[O-])[C@@H](O)[C@H]2O)C(=O)N1
- a B antigen (MNXM164448; metacycM:B-antigen), C18H31O15*, charge 0, SMILES [*]O[C@@H]1O[C@H](CO)[C@H](O)[C@H](O[C@H]2O[C@H](CO)[C@H](O)[C@H](O)[C@H]2O)[C@H]1O[C@H]1O[C@@H](C)[C@@H](O)[C@H](O)[C@@H]1O
- UDP-alpha-D-galactose (MNXM1104754; chebi:66914), C15H22N2O17P2, charge -2, SMILES O=C1C=CN([C@@H]2O[C@H](COP(=O)([O-])OP(=O)([O-])O[C@H]3O[C@H](CO)[C@H](O)[C@H](O)[C@H]3O)[C@@H](O)[C@H]2O)C(=O)N1
- an alpha-L-fucosyl-(1->2)-beta-D-galactosyl derivative (MNXM732225; chebi:140327), C12H21O10*, charge 0, SMILES [*]O[C@@H]1O[C@H](CO)[C@H](O)[C@H](O)[C@H]1O[C@@H]1O[C@@H](C)[C@@H](O)[C@@H](O)[C@@H]1O
EC numbers: 2.4.1.37 (fucosylgalactoside 3-alpha-galactosyltransferase)

The same reaction in each source database:
- MetaCyc 2.4.1.37-RXN: UDP-alpha-D-galactose + an H antigen => a B antigen + UDP + H+
